FOXO4 (forkhead box O4)
Homo sapiens, TRRUST v2

Content: regulatory links found by sentence-based text mining and checked by hand

Activated targets (4):
- BCL6 (BCL6 transcription repressor): PMID 11777915
- CREB1 (cAMP responsive element binding protein 1): PMID 20136501
- SOD2 (superoxide dismutase 2): PMID 21536589
- TNFSF10 (TNF superfamily member 10): PMID 23630076

Repressed targets (1):
- HIF1A (hypoxia inducible factor 1 subunit alpha): PMID 12761217, 20136501

Targets, direction not stated (1):
- PSMD11 (proteasome 26S subunit, non-ATPase 11): PMID 22972301
